4-hexyloxyaniline
Homo sapiens, Comparative Toxicogenomics Database, MeSH C072825

Interactions in context:
- NAT2 protein results in increased acetylation of 4-hexyloxyaniline (PMID 15627487)
